Relations of Homo sapiens ATP5ME in HumanCyc, through Pathway Commons
Pathway Commons derived these pairs by rule from the database's reactions. Any PMIDs belong to those reactions, and may not test the pair.

ATP5ME catalyses a step that follows the step catalysed by AK1 [PMID 12110673]; AK2 [PMID 195572, 8843353, 9434148, 11485571, 11959398, 12110673 and 1 more]; AK3 [PMID 11485571, 11959398, 12110673, 15528193]; AK4 [PMID 12110673]; AK5 [PMID 10215863, 12110673]; AK7 [PMID 12110673]; AK8 [PMID 12110673]; DNM1 [PMID 12110673]; DNM1L [PMID 12110673]; DNM2 [PMID 12110673]; DNM3 [PMID 12110673]; GUK1 [PMID 8663313, 12110673]; LHPP [PMID 12110673]; LSG1 [PMID 12110673]; MTG1 [PMID 12110673]; NADK [PMID 11594753, 12110673]; NAXD [PMID 12110673, 21994945]; NME1 [PMID 9924799, 12110673]; NME2 [PMID 9924799, 12110673]; NME2P1 [PMID 12110673]; NME3 [PMID 12110673]; NME4 [PMID 9098850, 9099850, 11959398, 12110673, 15528193]; NME5 [PMID 12110673]; NME6 [PMID 12110673]; NME7 [PMID 12110673].
ATP5ME catalyses a step that follows the step catalysed by NOCT [PMID 12110673, 31147539]; NTPCR [PMID 12110673, 17291528]; PPA1 [PMID 12110673]; PPA2 [PMID 12110673]; PRUNE1 [PMID 12110673].
ATP5ME catalyses a step that precedes the step catalysed by ADCY1 [PMID 12110673]; ADCY10 [PMID 12110673]; ADCY2 [PMID 12110673]; ADCY3 [PMID 12110673]; ADCY4 [PMID 12110673]; ADCY5 [PMID 12110673]; ADCY6 [PMID 12110673]; ADCY7 [PMID 12110673]; ADCY8 [PMID 12110673]; ADCY9 [PMID 12110673]; CGAS [PMID 12110673, 30007416]; ENTPD1 [PMID 8529670, 8955160, 12110673]; ENTPD3 [PMID 12110673]; ENTPD8 [PMID 12110673]; NADK [PMID 11594753, 12110673]; NME1 [PMID 9924799, 12110673]; NME2 [PMID 9924799, 12110673]; NME2P1 [PMID 12110673]; NME3 [PMID 12110673]; NME4 [PMID 9098850, 9099850, 11959398, 12110673, 15528193]; NME5 [PMID 12110673]; NME6 [PMID 12110673]; NME7 [PMID 12110673]; OAS1 [PMID 3753689, 12110673]; OAS2 [PMID 3350819, 12110673].
ATP5ME catalyses a step that precedes the step catalysed by OAS3 [PMID 3350819, 9880533, 12110673].